Organism: Rhodobacter capsulatus (strain ATCC BAA-309 / NBRC 16581 / SB1003)

Member: Ureidoglycolate lyase, gene allA (RCAP_rcc02030), UniProt O68109, EC 4.3.2.3
  (S)-ureidoglycolate = urea + glyoxylate [RHEA:11304]
  Cofactors: Ni(2+)
  Evidence for the pathway: by sequence model

Pathway: (S)-allantoin degradation (nitrogen metabolism) in Rhodobacter capsulatus (strain ATCC BAA-309 / NBRC 16581 / SB1003).
